5-Methylcytosine
Oryzias latipes, Comparative Toxicogenomics Database, MeSH D044503

Effects on cell and tissue processes:
- [bisphenol A results in increased DNA methylation] which results in increased abundance of 5-Methylcytosine, in Brain (PMID 32940650)
- [Estradiol results in increased DNA methylation] which results in decreased methylation of 5-Methylcytosine, in Testis (PMID 32940650)
